TRIM5: innate immunity interactions
Curated in InnateDB. Organism: Homo sapiens.

- Complex of 3 interactors (ubiquitination reaction; UBE2N as enzyme, UBE2V1 as enzyme). ubiquitinase assay, PMID 26101372
- Complex of 3 interactors (ubiquitination reaction; UBE2N as enzyme, UBE2V2 as enzyme). ubiquitinase assay, PMID 26101372
- Ubiquitination reaction involving UBE2W and TRIM5 (ubiquitination reaction; UBE2W as enzyme, TRIM5 as enzyme target). ubiquitinase assay, PMID 26101372